A KEGG ortholog group

## Diseases
Alkuraya-Kucinskas syndrome (H02494)

## Functional classification
KEGG Orthology (KO) > Brite Hierarchies > Protein families: genetic information processing > Membrane trafficking
Membrane trafficking > Protein recycling > Others > Others

Name of this ortholog: Bridge-like lipid transfer protein family member 1
KEGG ortholog K24964
Symbol: BLTP1, CSF1

## Genes in model organisms
Homo sapiens (human): BLTP1
Mus musculus (house mouse): Bltp1
Drosophila melanogaster (fruit fly): tweek
Caenorhabditis elegans (nematode): lpd-3
Saccharomyces cerevisiae (budding yeast): CSF1
Rattus norvegicus (rat): Bltp1
Danio rerio (zebrafish): bltp1

## Cross-references
GO: 1904121
TC: 8.A.6.1

## References
Wei Y et al. Molecular cloning of Chinese hamster 1q31 chromosomal fragile site DNA that is important to mdr1 gene amplification reveals a novel gene whose expression is associated with spermatocyte and adipocyte differentiation. Gene 372:44-52 (2006) doi:10.1016/j.gene.2005.12.024
Toulmay A et al. Vps13-like proteins provide phosphatidylethanolamine for GPI anchor synthesis in the ER. J Cell Biol 221:212952 (2022) doi:10.1083/jcb.202111095
Tokai M et al. Cloning and characterization of the CSF1 gene of Saccharomyces cerevisiae, which is required for nutrient uptake at low temperature. J Bacteriol 182:2865-8 (2000) doi:10.1128/jb.182.10.2865-2868.2000
